Reaction: Acyl-Phosphates + sn-glycerol 3-phosphate = ACYL-SN-GLYCEROL-3P + phosphate
Not balanced or not checked.

The same reaction in each source database:
- ModelSEED: Glycerol-3-phosphate + Acyl-Phosphates = Phosphate + ACYL-SN-GLYCEROL-3P

Names: acyl phosphate:glycerol-3-phosphate acyltransferase; RXN-9591.c; RXN-9591.p
EC numbers: 2.3.1.-
Source identifiers: ModelSEED rxn25684, ModelSEED rxn25685
MetaNetX MNXR177506
